Muscular Dystrophy, Emery-Dreifuss
Organism: Homo sapiens
Source: DisGeNet, disease

Members (5):
- EMD, LMNA, SYNE1, SYNE2, TMEM43